Classic AHR signaling pathway
The Ah Receptor: Adaptive Metabolism, Ligand Diversity, and the Xenokine Model. Mele N. Avilla, et al. Chem Res Toxicol. 2020 Apr 20;33(4):860-879. PMC7175458, F4

Classic AHR signaling pathway. Prior to ligand binding, AHR remains in cytosol bound to HSP90, P23, and ARA9. When a ligand binds, a conformational change occurs, exposing the nuclear localization sequence (NLS) in AHR’s N-terminus. Presentation of NLS permits the translocation of AHR to the nucleus and subsequent dimerization with ARNT. The AHR–ARNT heterodimer recognizes and binds to AHREs in the genome and initiates transcription of select genes. This interaction can be inhibited by AHRR, CYP1 metabolism of ligands, and post-translational modification of the receptor.,,,,,,,−,−,,,,,,

Automatic matches of the figure's words to Homo sapiens gene names (unchecked): PAH, AHR, ARNT, AHRR
